Compound: Geniposide
KEGG compound C09781

[Properties]
- Formula: C17H24O10
- Exact mass: 388.1369
- Mol weight: 388.37

[Classification]
- Phytochemical compounds > Terpenoids > Monoterpenoids (C10) > Iridoids
- Glycosides > O-glycosides > Iridoid glycosides
- Dietary phytochemicals [br08012.html] > Other phytochemicals

[Cross-references]
- CAS: 24512-63-8
- PubChem: 11969
- ChEBI: 5299
- KNApSAcK: C00000320
- J-GLOBAL: J16.693F
